CD93 (CD93 molecule)
Signalling relations curated in SPIKE. Organism: Homo sapiens.

Interacts with: COL1A1 (IP) [PMID 16189514]; COL4A6 (IP) [PMID 16189514]; CRK [PMID 17474147]; F12 (IP) [PMID 16189514]; AHSA1 [PMID 17474147]